Organism: Homo sapiens
Source: HTRIdb
Content: experimentally verified transcription factor binding to human genes, grouped by technique and paper

Chromatin Immunoprecipitation, PMID 12360408 (1):
IER3

Chromatin Immunoprecipitation, PMID 18684932 (1):
CRP

Electrophoretic Mobility Shift Assay, PMID 10706725 (1):
ICAM1

Electrophoretic Mobility Shift Assay, PMID 11160303 (1):
CD40LG

Electrophoretic Mobility Shift Assay, PMID 12408953 (1):
- SELE (selectin E)

Electrophoretic Mobility Shift Assay, PMID 12444129 (1):
CR2

Electrophoretic Mobility Shift Assay, PMID 1542667 (1):
IFNG

Electrophoretic Mobility Shift Assay, PMID 19621336 (1):
EPHB2

Electrophoretic Mobility Shift Assay, PMID 8164652 (1):
CD74

Electrophoretic Mobility Shift Assay, PMID 9388261 (1):
- CCL2 (C-C motif chemokine ligand 2)

Transcription factor: REL (REL proto-oncogene, NF-kB subunit)
